CX-5461 Treatment Leads to Cytosolic DNA-Mediated STING Activation in Ovarian Cancer
CX-5461 Treatment Leads to Cytosolic DNA-Mediated STING Activation in Ovarian Cancer. Robert Cornelison, et al. Cancers (Basel). 2021 Oct;13(20):5056. PMC8533980, F5

Graphical presentation of CX-5461-mediated activation of the cytosolic DNA sensing pathway. cGAS binding to the cytosolic DNA activates the secondary messenger 2,3-cGAMP using cGAS as a catalyst. Activated STING buds off the ER moving to the perinuclear Golgi, where it is palmitoylated. STING brings together TBK1, IRF3, and IKK. TBK1 phosphorylates STING, which leads to phosphorylation of IRF3 and activation of NFκB signaling through RelA. Both pathways lead to type I interferon activation, senescence-associated secretory phenotype (SASP), and interferon-stimulated gene (ISG) transcription.

Text mining of the figure suggests these Homo sapiens genes: IRF3, TBK1, CGAS
